Organism: Homo sapiens
Assembly: Heterodimer

Components:
- IL17A (Interleukin-17A, UniProt Q16552), 1 copy
- IL17F (Interleukin-17F, UniProt Q96PD4), 1 copy

Disease: Autoimmune polyendocrine syndrome type 1 (AIRE defficiency [MONDO:0009411]) or APECED syndrome, is a genetic disease that manifests in childhood or early adolescence with a combination of chronic mucocutaneous candidiasis, hypoparathyroidism and autoimmune adrenal failure. AIRE deficiency is associated with high-titer neutralizing antibodies to TH17 cell cytokines (IL-17A, IL-17F and/or IL22).
Reactome: R-HSA-448390
Evidence: physical interaction evidence used in manual assertion (ECO:0000353); wwpdb:5N92
References: PMID 19838198, PMID 20383173, PMID 23023676, PMID 28254169, PMID 31745337, PMID 34863654

Complex: Interleukin-17A-F complex
Complex Portal accession: CPX-9307
Also called: IL17-IL17F complex; IL17A-IL17F complex

Proinflammatory modulator constituted of IL17A , the prototypic member of the IL17 family and IL17F, it's most closely related subunit. IL17 is expressed by CD4+ type 17 helper cells, the Tc17 subset of CD8+ cells, as well as innate-acting gamma-delta T cells, natural killer T cells and TCR-beta+ natural Th17 cells. Unrestrained IL17 signalling is associated with autoimmune diseases and cancer progression, but it is also crucial for protection from fungal and bacterial infections, including the commensal Candida albicans and Klebsiella pneumoniae. IL17 is also thought to play a dominant protective role in maintaining intestinal barrier integrity.

Properties: The complex mediates its effects through the IL17RA:IL17RC receptor (CPX-8776). Each protein chain of the dimer consists of two beta-hairpins Strands 1 and 2 of each molecule form the external beta-hairpin, and strands 3 and 4 the internal beta-hairpin which forms a major part of the dimer interface. The unstructured N-terminal region of one chain is tethered to the second beta-hairpin of the adjacent chain by two conserved interchain disulphide bonds.

Gene Ontology: extracellular space (GO:0005615); T-helper 17 type immune response (GO:0072538); interleukin-17 receptor activity (GO:0030368)